Purine nucleotide biosynthesis in Escherichia coli O7:K1 (strain IAI39 / ExPEC)

Class: Purine metabolism

Regulator: HTH-type transcriptional repressor PurR, gene purR (ECIAI39_1398), UniProt B7NTX5
  Function: Is the main repressor of the genes involved in the de novo synthesis of purine nucleotides, regulating purB, purC, purEK, purF, purHD, purL, purMN and guaBA expression. PurR is allosterically activated to bind its cognate DNA by binding the purine corepressors, hypoxanthine or guanine, thereby effecting transcription repression.
